A KEGG ortholog group

This ortholog is transmembrane protein 65.
KEGG ortholog K28196
Symbol: TMEM65

## Genes in model organisms
* Homo sapiens (human): TMEM65
* Drosophila melanogaster (fruit fly): CG17715
